Signaling pathways that drive differentiation when trypanosomes enter the tsetse midgut
Bloodstream form pre-adaptation to the tsetse fly in Trypanosoma brucei. Eva Rico, et al. Front Cell Infect Microbiol. 2013;3:78. PMC3827541, F3

Signaling pathways that drive differentiation when trypanosomes enter the tsetse midgut. Citrate-cis aconitate (CCA) is transported by cell membrane PAD proteins (a), this being favored under cold shock conditions. CCA inhibits the activity of the differentiation inhibitor, TbPTP1 (b) a tyrosine phosphatase whose activity is normally enhanced by its substrate, TbPIP39. When TbPTP1 is inhibited, TbPIP39 becomes phosphorylated and more active (c). TbPIP39 can relocate to the glycosome (though this is not dependent upon its phosphorylation) whereupon it acts on unidentified substrates to promote differentiation (d). The same signaling pathway is stimulated by exposure of stumpy forms to mild acid conditions (pH 5.5 for 2 h) (e), which also generates phosphorylated TbPIP39. Exposure of stumpy forms to proteases at the cell surface (f) also stimulates differentiation, but this does not involve TbPTP1 or TbPIP39 and operates through an uncharacterized pathway (g) that may or may not involve the glycosome. It is also not necessary for differentiation in the midgut of tsetse. A reduction of environmental glucose (h) has also been suggested to initiate differentiation, but reducing medium glucose 20-fold, or using the transport inhibitor phloretin, does not cause the differentiation of stumpy forms to procyclic forms.

Possible Homo sapiens genes, matched automatically to the figure's text: CISH, FBN2, RRAD
